Organism: Bacillus pumilus (strain SAFR-032)

Member: D-alanyl carrier protein, gene dltC (BPUM_2477), UniProt A8FFX3
  Location: Cytoplasm
  Function: Carrier protein involved in the D-alanylation of lipoteichoic acid (LTA). The loading of thioester-linked D-alanine onto DltC is catalyzed by D-alanine--D-alanyl carrier protein ligase DltA. The DltC-carried D-alanyl group is further transferred to cell membrane phosphatidylglycerol (PG) by forming an ester bond, probably catalyzed by DltD. D-alanylation of LTA plays an important role in modulating the properties of the cell wall in Gram-positive bacteria, influencing the net charge of the cell wall.
  Evidence for the pathway: by sequence model

Pathway: lipoteichoic acid biosynthesis (cell wall biogenesis) in Bacillus pumilus (strain SAFR-032).
